# merozoite surface protein 3
KEGG ortholog K13840
Symbol: MSP3

Pathways
* Malaria (map05144)

References
* Oeuvray C et al. Merozoite surface protein-3: a malaria protein inducing antibodies that promote Plasmodium falciparum killing by cooperation with blood monocytes. Blood 84:1594-602 (1994) PMID:8068948
